OptFlux repository model iCyp752: Propanoate metabolism
Organism: an organism that the file does not name
2 reactions and 2 genes.
The model file names no subsystems; reactions are grouped by the subsystem or pathway that their identifiers have in BiGG, VMH, KEGG or MetaCyc, so a group may be only a fragment of its pathway.

reaction | equation | compartment | EC | gene rule | PMID
acetyl-CoA:phosphate acetyltransferase | Phosphate + Propionyl-CoA → CoA + Propionyl phosphate | cytosol | 2.3.1.8 | PCC8801_3476 | -
ATP:acetate phosphotransferase | ATP + Propionate ⇌ ADP + Propionyl phosphate | cytosol | 2.7.2.1 | PCC8801_3887 | -